EC 6.2.1.13: acetate-CoA ligase (ADP-forming) (BRENDA) (part 2 of 3)
Reaction: ATP + acetate + CoA = ADP + phosphate + acetyl-CoA

Protein in Pyrococcus furiosus: studied in [Schäfer 1991, Glasemacher 1997, Lehtioe 2005, Schäfer 1992]; 2 isoenzymes: ACS I and ACS II [Mai 1996]; acdBI (Q9Y8L0), acdAI (Q9Y8L1) (acdBI (Q9Y8L0): subunit beta; isoenzyme ACS I; acdAI (Q9Y8L1): subunit alpha; isoenzyme ACS I) [Musfeldt 1999]; acdAI (E7FI45), acdBI (E7FHP1) (ACD isoenzyme I, acdIa and acdIb genes encoding alpha- and beta-subunit of ACD; acdAI (E7FI45), acdBI (E7FHP1): E7FI45 (alpha-subunit), E7FHP1 (beta-subunit)) [Braesen 2008]
Reaction and mechanism in Pyrococcus furiosus: ATP + acetate + CoA = ADP + phosphate + acetyl-CoA (reaction mechanism and structural modelling, formation of enzyme-bound acetyl phosphate and enzyme phosphorylation at His257alpha, overview) [Braesen 2008]; ATP + acetate + CoA = ADP + phosphate + acetyl-CoA (reaction mechanism: the formation of enzyme-bound acetyl phosphate and enzyme phosphorylation at His-257alpha, respectively, proceeds in analogy to succinyl-CoA synthetases. In contrast to succinyl-CoA synthetases, in acetyl-CoA synthetase the phosphoryl group is transferred from the His-257alpha to ADP via transient phosphorylation of a second conserved histidine residue in the beta-subunit, His-71alpha. It is proposed that acetyl-CoA synthetase reaction follows a four-step mechanism including transient phosphorylation of two active site histidine residues) [Braesen 2008]
Natural substrates and products in Pyrococcus furiosus: ADP + phosphate + acetyl-CoA -> ? (enzyme catalyzes acetate formation and ATP generation during fermentation of pyruvate to acetate) [Schäfer 1991]; ADP + phosphate + acetyl-CoA -> ? [Glasemacher 1997]; ADP + phosphate + acetyl-CoA <=> ATP + acetate + CoA (major energy-conserving reaction during pyruvate and sugar conversion to acetate, catalyzing acetate formation and ATP synthesis) [Musfeldt 1999]; ATP + acetate + CoA -> ADP + phosphate + acetyl-CoA [Braesen 2008]; ATP + acetate + CoA <=> ADP + phosphate + acetyl-CoA (the enzyme catalyzes the formation of acetate from acetyl-CoA and concomitant ATP synthesis by the mechanism of substrate level phosphorylation) [Braesen 2008]
Substrates and products in Pyrococcus furiosus: ADP + phosphate + acetyl-CoA -> ATP + acetate + CoA (r) [Schäfer 1991, Glasemacher 1997, Mai 1996]; ADP + phosphate + butyryl-CoA -> ATP + butyrate + CoA (92% of the activity relative to acetyl-CoA) [Glasemacher 1997]; ADP + phosphate + propionyl-CoA -> ATP + propionate + CoA (r) [Glasemacher 1997]; ADP + phosphate + propionyl-CoA -> ATP + propionate + CoA (110% of the activity relative to acetyl-CoA) [Glasemacher 1997]; ATP + isobutyrate + CoA -> ADP + phosphate + isobutyryl-CoA (79% of the activity relative to acetate) [Glasemacher 1997]; ATP + isopentanioate + CoA -> ADP + phosphate + isovaleryl-CoA (34% of the activity relative to acetate) [Glasemacher 1997]; ATP + pentanoate + CoA -> ADP + phosphate + valeryl-CoA (36% of the activity relative to acetate) [Glasemacher 1997]; GDP + phosphate + acetyl-CoA -> GTP + acetate + CoA (r, 220% of the activity relative to ADP) [Glasemacher 1997]; IDP + phosphate + acetyl-CoA -> ITP + acetate + CoA (r, 250% of the activity relative to ADP) [Glasemacher 1997]; ADP + phosphate + acetyl-CoA -> ATP + acetate + CoA (isoenzymes ACS I and ACS II) [Mai 1996]; ADP + phosphate + indoleacetyl-CoA -> ATP + indoleacetate + CoA (r, isoenzyme ACS II is active, ACS I not) [Mai 1996]; ADP + phosphate + phenylacetyl-CoA -> ATP + phenylacetate + CoA (r, isoenzyme ACS II is active, ACS I not) [Mai 1996]; ADP + phosphate + succinyl-CoA -> ATP + succinate + CoA (no activity with isoenzymes ACS I and ACS II) [Mai 1996]; ATP + isobutyrate + CoA -> ADP + phosphate + isobutyryl-CoA (r) [Mai 1996]; ATP + isobutyrate + CoA -> ADP + phosphate + isobutyryl-CoA (isoenzymes ACS I and ACS II) [Mai 1996]; GDP + phosphate + acetyl-CoA -> GTP + acetate + CoA [Mai 1996]; ADP + phosphate + acetyl-CoA <=> ATP + acetate + CoA [Musfeldt 1999]; ATP + acetate + CoA <=> ADP + phosphate + acetyl-CoA (the phosphorolysis is catalyzed by the alpha-subunit alone, independent of the beta-subunit. Both the His257alpha and Glu218alpha are crucial for phosphorolysis. In case of Glu218alpha the charge is essential for activity and also the length of the side chain is important) [Braesen 2008]; the enzyme performs catalytic arsenolysis of acetyl-CoA [Braesen 2008]; ATP + acetate + CoA -> ADP + phosphate + acetyl-CoA [Schäfer 1992]
Cofactors in Pyrococcus furiosus: ADP [Braesen 2008]; ATP [Braesen 2008]
Metals and ions in Pyrococcus furiosus: Ca2+ (no effect) [Glasemacher 1997]; Co2+ (can replace Mg2+ in activation) [Glasemacher 1997]; Co2+ (44% of the activation relative to Mg2+) [Glasemacher 1997]; Mg2+ (required) [Glasemacher 1997, Braesen 2008]; Mg2+ (Km: 0.2 mM) [Glasemacher 1997]; Mg2+ (an Mg2+/ATP ratio of up to 10 is required for optimal activity, suggesting that Mg2+ not only complexes ADP but has an additional stimulating effect on enzyme function) [Glasemacher 1997]; Mn2+ (can replace Mg2+ in activation) [Glasemacher 1997]; Mn2+ (68% of the activation relative to Mg2+) [Glasemacher 1997]; contains neither iron nor other metals, such as copper, zinc, or magnesium [Mai 1996]
KM in Pyrococcus furiosus: 0.02 mM for CoA [Schäfer 1991]; 0.05 mM for ADP [Schäfer 1991]; 0.07 mM for ATP [Schäfer 1991]; 0.5 mM for acetate [Schäfer 1991]; 0.6 mM for phosphate [Schäfer 1991]; 1.59 mM for phosphate [Schäfer 1991]; 0.017 mM for acetyl-CoA [Glasemacher 1997]; 0.03 mM for CoA [Glasemacher 1997]; 0.06 mM for ADP [Glasemacher 1997, Musfeldt 1999]; 0.08 mM for ADP [Glasemacher 1997]; 0.2 mM for phosphate [Glasemacher 1997]; 0.66 mM for acetate [Glasemacher 1997]; 0.004 mM for phenylacetyl-CoA (isoenzyme ACS II) [Mai 1996]; 0.012 mM for isobutyryl-CoA (isoenzyme ACS II) [Mai 1996]; 0.018 mM for CoA (isoenzyme ACS I) [Mai 1996]; 0.025 mM for acetyl-CoA (isoenzyme ACS I) [Mai 1996]; 0.026 mM for acetyl-CoA (isoenzyme ACS II) [Mai 1996]; 0.029 mM for isobutyryl-CoA (isoenzyme ACS I) [Mai 1996]; 0.061 mM for ADP (isoenzyme ACS II) [Mai 1996]; 0.132 mM for GDP (isoenzyme ACS I) [Mai 1996]; 0.15 mM for ADP (isoenzyme ACS I) [Mai 1996]; 0.236 mM for GDP (isoenzyme ACS II) [Mai 1996]; 0.396 mM for phosphate (isoenzyme ACS I) [Mai 1996]; 0.43 mM for GTP (isoenzyme ACS I) [Mai 1996]; 0.457 mM for Isobutyrate (isoenzyme ACS I) [Mai 1996]; 0.477 mM for ATP (isoenzyme ACS I) [Mai 1996]; 0.58 mM for phosphate (isoenzyme ACS II) [Mai 1996]; 1.1 mM for acetate (isoenzyme ACS I) [Mai 1996]; 0.019 mM for acetyl-CoA [Musfeldt 1999]; 0.021 mM for CoA [Musfeldt 1999]; 0.09 mM for ATP [Musfeldt 1999]; 0.1 mM for phosphate [Musfeldt 1999]; 0.8 mM for acetate [Musfeldt 1999]; kinetics of wild-type and mutant enzymes [Braesen 2008]; 0.0039 mM for acetyl-CoA (pH 6.5, 55°C, wild-type enzyme) [Braesen 2008]; 0.0062 mM for acetyl-CoA (pH 6.5, 55°C, mutant enzyme H257Dalpha) [Braesen 2008]; 0.0139 mM for CoA (pH 6.5, 55°C, wild-type enzyme) [Braesen 2008]; 0.014 mM for acetyl-CoA (pH 6.5, 55°C, recombinant wild-type enzyme) [Braesen 2008]; 0.041 mM for CoA (pH 6.5, 55°C, mutant enzyme E217Dalpha) [Braesen 2008]; 0.0741 mM for ADP (pH 6.5, 55°C, mutant enzyme H257Dalpha) [Braesen 2008]; 0.0771 mM for CoA (pH 6.5, 55°C, mutant enzyme H257Dalpha) [Braesen 2008]; 0.082 mM for acetyl-CoA (pH 6.5, 55°C, mutant enzyme E217Dalpha) [Braesen 2008]; 0.094 mM for ADP (pH 6.5, 55°C, wild-type enzyme) [Braesen 2008]; 0.221 mM for ATP (pH 6.5, 55°C, recombinant wild-type enzyme) [Braesen 2008]; 0.221 mM for ATP (pH 6.5, 55°C, wild-type enzyme) [Braesen 2008]; 0.272 mM for phosphate (pH 6.5, 55°C, recombinant wild-type enzyme) [Braesen 2008]; 0.272 mM for phosphate (pH 6.5, 55°C, wild-type enzyme) [Braesen 2008]
KM in Pyrococcus furiosus: 0.283 mM for ADP (pH 6.5, 55°C, mutant enzyme E217Dalpha) [Braesen 2008]; 0.388 mM for ATP (pH 6.5, 55°C, mutant enzyme H257Dalpha) [Braesen 2008]; 0.473 mM for ATP (pH 6.5, 55°C, mutant enzyme E217Dalpha) [Braesen 2008]; 0.625 mM for acetate (pH 6.5, 55°C, recombinant wild-type enzyme) [Braesen 2008]; 0.625 mM for acetate (pH 6.5, 55°C, wild-type enzyme) [Braesen 2008]; 0.714 mM for phosphate (pH 6.5, 55°C, mutant enzyme E217Dalpha) [Braesen 2008]; 0.783 mM for acetate (pH 6.5, 55°C, mutant enzyme H257Dalpha) [Braesen 2008]; 0.794 mM for acetate (pH 6.5, 55°C, mutant enzyme E217Dalpha) [Braesen 2008]; 0.919 mM for phosphate (pH 6.5, 55°C, mutant enzyme H257Dalpha) [Braesen 2008]
kcat in Pyrococcus furiosus: 8 s-1 for isobutyryl-CoA (isoenzyme ACS II) [Mai 1996]; 21 s-1 for GDP (isoenzyme ACS II) [Mai 1996]; 22 s-1 for Isobutyrate (isoenzyme ACS II) [Mai 1996]; 27 s-1 for GTP (isoenzyme ACS II) [Mai 1996]; 42 s-1 for acetyl-CoA (isoenzyme ACS II) [Mai 1996]; 55 s-1 for Isobutyrate (isoenzyme ACS I) [Mai 1996]; 65 s-1 for CoA (isoenzyme ACS I) [Mai 1996]; 66 s-1 for indoleacetate (isoenzyme ACS II) [Mai 1996]; 67 s-1 for acetate (isoenzyme ACS II) [Mai 1996]; 68 s-1 for ATP (isoenzyme ACS II) [Mai 1996]; 70 s-1 for CoA (isoenzyme ACS II) [Mai 1996]; 73 s-1 for CoA (isoenzyme ACS I) [Mai 1996]; 82 s-1 for ATP (isoenzyme ACS I) [Mai 1996]; 89 s-1 for phenylacetate (isoenzyme ACS II) [Mai 1996]; 115 s-1 for ADP (isoenzyme ACS II) [Mai 1996]; 117 s-1 for phosphate (isoenzyme ACS II) [Mai 1996]; 121 s-1 for isobutyryl-CoA (GTP, isoenzyme ACS I) [Mai 1996]; 138 s-1 for phenylacetyl-CoA (isoenzyme ACS II) [Mai 1996]; 157 s-1 for acetyl-CoA (isoenzyme ACS I) [Mai 1996]; 182 s-1 for phosphate (isoenzyme ACS I) [Mai 1996]; 203 s-1 for ADP (isoenzyme ACS I) [Mai 1996]; 411 s-1 for GDP (isoenzyme ACS I) [Mai 1996]
Specific activity in Pyrococcus furiosus: 30 µmol/min/mg (isoenzyme ACS II) [Mai 1996]; 64.6 µmol/min/mg (isoenzyme ACS I) [Mai 1996]
Localisation in Pyrococcus furiosus: soluble [Musfeldt 1999]
Source tissue in Pyrococcus furiosus: cell culture [Musfeldt 1999]; culture condition:maltose-grown cell [Schäfer 1992]
Post-translational modification in Pyrococcus furiosus: phosphoprotein (His257alpha and His71beta are sites of transient phosphorylation) [Braesen 2008]
Variants in Pyrococcus furiosus: D212betaE (site-directed mutagenesis, comparison of the wild-type CD spectrum with the mutant CD spectrum, structure and reaction kinetics, overview. The mutant shows 2-4% of the wild-type activity, phosphorylation of the mutant is reduced) [Braesen 2008]; E218alphaD (site-directed mutagenesis, comparison of the wild-type CD spectrum with the mutant CD spectrum, structure and reaction kinetics, overview. The mutant shows 1-10% of the wild-type activity, phopshorylation of the mutant is reduced) [Braesen 2008]; E218alphaQ (site-directed mutagenesis, comparison of the wild-type CD spectrum with the mutant CD spectrum, structure and reaction kinetics, overview. Inactive mutant, phopshorylation of the mutant is reduced) [Braesen 2008]; E218Dalpha (1-10% of wild-type activity) [Braesen 2008]; H257alphaD (site-directed mutagenesis, comparison of the wild-type CD spectrum with the mutant CD spectrum, structure and reaction kinetics, overview. Inactive mutant, which is not phosphorylated at both the alpha- and beta-subunit) [Braesen 2008]; H257Dalpha (mutant shows no activity in either direction) [Braesen 2008]; H71betaA (site-directed mutagenesis, comparison of the wild-type CD spectrum with the mutant CD spectrum, structure and reaction kinetics, overview. Inactive mutant, which is impaired in phosphorylation of the beta subunit) [Braesen 2008]
Subunits in Pyrococcus furiosus: tetramer (2 * 47000 (alpha) + 2 * 25000 (beta), SDS-PAGE) [Glasemacher 1997]; tetramer (2 * 45000 (alpha) + 2 * 23000 (beta), SDS-PAGE) [Mai 1996]; heterotetramer (alpha2,beta2, 2 * 47000 (alpha) + 2 * 25000 (beta), SDS-PAGE) [Musfeldt 1999]; heterotetramer (2 * 49965 (alpha) + 2 * 25878 (beta), calculated from sequence) [Braesen 2008]; a heterotetrameric ACD with alpha2beta structure, structural model, ACD shows a spatial arrangement of the subunits different from Escherichia coli succinyl-CoA synthetase, SCS, but maintaining a similar catalytic site, structural consequences of the domain shuffling in ACD, overview [Braesen 2008]; tetramer (2 * 47000, alpha-subunit, + 2 * 27000, beta-subunit, SDS-PAGE) [Braesen 2008]
Molecular weight in Pyrococcus furiosus: 25000 Da (2 * 47000 (alpha) + 2 * 25000 (beta), SDS-PAGE) [Glasemacher 1997]; 47000 Da (2 * 47000 (alpha) + 2 * 25000 (beta), SDS-PAGE) [Glasemacher 1997]; 145000 Da (gel filtration) [Glasemacher 1997, Musfeldt 1999]; 150000-165000 Da (native PAGE) [Glasemacher 1997]; 23000 Da (2 * 45000 (alpha) + 2 * 23000 (beta), SDS-PAGE) [Mai 1996]; 45000 Da (2 * 45000 (alpha) + 2 * 23000 (beta), SDS-PAGE) [Mai 1996]; 140000 Da (gel filtration) [Mai 1996]; 25000 Da (alpha2,beta2, 2 * 47000 (alpha) + 2 * 25000 (beta), SDS-PAGE) [Musfeldt 1999]; 47000 Da (alpha2,beta2, 2 * 47000 (alpha) + 2 * 25000 (beta), SDS-PAGE) [Musfeldt 1999]; 25878 Da (2 * 49965 (alpha) + 2 * 25878 (beta), calculated from sequence) [Braesen 2008]; 27000 Da (2 * 47000, alpha-subunit, + 2 * 27000, beta-subunit, SDS-PAGE) [Braesen 2008]; 47000 Da (2 * 47000, alpha-subunit, + 2 * 27000, beta-subunit, SDS-PAGE) [Braesen 2008]; 49965 Da (2 * 49965 (alpha) + 2 * 25878 (beta), calculated from sequence) [Braesen 2008]; 150000 Da (gel filtration) [Braesen 2008]
pH optimum in Pyrococcus furiosus: 7 [Glasemacher 1997]; 9 (at 80°C) [Mai 1996]; 6.5 (assay at) [Braesen 2008]; 6.5 (assay at, both reaction directions) [Braesen 2008]; 7.2 (assay at) [Schäfer 1992]
pH range in Pyrococcus furiosus: 6-8 (about 50% of maximal activity at pH 6 and 8) [Glasemacher 1997]; 6-11 (6: about 60% of maximal activity, 11: about 40% of maximal activity, isoenzyme ACS I) [Mai 1996]; 7-11 (7: about 60% of maximal activity, 11: about 65% of maximal activity, isoenzyme ACS II) [Mai 1996]
Temperature optimum in Pyrococcus furiosus: 90 °C [Glasemacher 1997]; 90 °C (above, at pH 8.0) [Mai 1996]; 87 °C [Musfeldt 1999]; 55 °C (assay at) [Braesen 2008]; 55 °C (assay at, both reaction directions) [Braesen 2008]; 80 °C (assay at, catalytic arsenolysis of acetyl-CoA) [Braesen 2008]; 60 °C (assay at) [Schäfer 1992]
Temperature range in Pyrococcus furiosus: 25 °C (isoenzymes ACS I and ACS II are inactive at) [Mai 1996]
Thermal stability in Pyrococcus furiosus: 100 °C (half-life is 60 min, in presence of 1 M KCl no loss of activity after 2 h) [Glasemacher 1997]; 110 °C (half-life is 30 min) [Glasemacher 1997]; 80 °C (t1/2: 18 h for isoenzyme ACS I, 8 h for isoenzyme ACS II) [Mai 1996]; 80-110ºC, no lose activity upon incubation for 3h at 90ºC, lose about 60% after 2h at 100ºC [Musfeldt 1999]
Stability in Pyrococcus furiosus: salts stabilize against heat inactivation. In presence of 1 M KCl the enzyme does not lose activity after 2 h incubation [Glasemacher 1997]; sensitivity towards heat inactivation is increased with storage at -20°C [Glasemacher 1997]
Storage in Pyrococcus furiosus: -20°C, 1-2 mg/ml enzyme, in 20 mM Tris/HCl, pH 8.0, 2 mM MgCl2, 150 mM NaCl, stable for several weeks [Glasemacher 1997]; on ice stable for 2 d [Glasemacher 1997]
Oxidation stability in Pyrococcus furiosus: stable to oxygen for 24 h [Mai 1996]
Crystal structure in Pyrococcus furiosus: recombinant enzyme, sitting-drop vapour-diffusion method, crystals belong to monoclinic space group C2, with unit-cell parameters a = 131.3, b = 186.1, c = 121.5, beta = 122.6°, and diffract at 2.0 A resolution [Lehtioe 2005]
Cloning in Pyrococcus furiosus: overexpression in Escherichia coli [Musfeldt 1999]; acdIa and acdIb genes encoding alpha- and beta-subunit of ACD, expression of wild-type and mutant enzymes in Escherichia coli strain BL21(DE3) [Braesen 2008]
Purification in Pyrococcus furiosus: isoenzymes ACS I and ACS II [Mai 1996]; about 10fold, 15 min at 80ºC and subsequent anion-exchange chromatography [Musfeldt 1999]; recombinant wild-type and mutant enzyme subunits from Escherichia coli strain BL21(DE3) by heat precipitation at 90°C for 30 min, followed by reconstitution of holoenzyme through hydrophobic interaction chromatography ultrafiltration, and gel filtration, the chromatographic steps are then repeated [Braesen 2008]; wild-type end mutant enzymes [Braesen 2008]
Renaturation in Pyrococcus furiosus: equal amounts of Escherichia coli extracts containing alpha and beta subunits separately expressed mixed and incubated on ice [Musfeldt 1999]; equal amounts of Escherichia coli extracts containing alpha and beta subunits separately expressed, mixed and incubated on ice [Musfeldt 1999]
Names used in Pyrococcus furiosus: acetyl-coenzyme A synthetase (ADP-forming) [Musfeldt 1999]; ACD [Braesen 2008]; ADP-forming acetyl-CoA synthetase [Braesen 2008]; PF1540 (gene name alpha subunit) [Braesen 2008]; PF1787 (gene name, beta-subunit) [Braesen 2008]; Acetyl-CoA synthetase [Schäfer 1992]

Protein in Haloferax volcanii: strain DSM 3757 [Brasen 2001]; studied in [Kuprat 2021]
Natural substrates and products in Haloferax volcanii: ADP + phosphate + acetyl-CoA => ATP + acetate + CoA [Brasen 2001]; ADP + phosphate + acetyl-CoA <=> ATP + acetate + CoA [Kuprat 2021]; ATP + acetate + CoA <=> ADP + phosphate + acetyl-CoA [Kuprat 2021]
Substrates and products in Haloferax volcanii: ADP + phosphate + acetyl-CoA <=> ATP + acetate + CoA [Brasen 2001]; ADP + phosphate + acetyl-CoA <=> ATP + acetate + CoA (100% activity) [Kuprat 2021]; ADP + phosphate + isobutyryl-CoA -> ATP + isobutyrate + CoA (48% activity compared to acetyl-CoA) [Kuprat 2021]; ADP + phosphate + phenylacetyl-CoA -> ATP + phenylacetate + CoA (58% activity compared to acetyl-CoA) [Kuprat 2021]; ATP + acetate + CoA <=> ADP + phosphate + acetyl-CoA (100% activity) [Kuprat 2021]; ATP + butyrate + CoA -> ADP + phosphate + butyryl-CoA (115% activity compared to acetate) [Kuprat 2021]; ATP + isobutyrate + CoA -> ADP + phosphate + isobutyryl-CoA (64% activity compared to acetate) [Kuprat 2021]; ATP + isovalerate + CoA -> ADP + phosphate + isovaleryl-CoA (82% activity compared to acetate) [Kuprat 2021]; ATP + phenyl acetate + CoA -> ADP + phosphate + phenyl acetyl-CoA (59% activity compared to acetate) [Kuprat 2021]; ATP + propionate + CoA -> ADP + phosphate + propionyl-CoA (113% activity compared to acetate) [Kuprat 2021]; indolacetate and succinate are used at rates less than 1.5% compared to acetate [Kuprat 2021]
Cofactors in Haloferax volcanii: ADP [Kuprat 2021]; ATP [Kuprat 2021]
Metals and ions in Haloferax volcanii: K+ (0.5 mM is the optimum concentration) [Kuprat 2021]; Mg2+ (5 mM is the optimum concentration) [Kuprat 2021]
KM in Haloferax volcanii: 0.051 mM for acetyl-CoA (at pH 7.5 and 42°C) [Kuprat 2021]; 0.12 mM for ADP (at pH 7.5 and 42°C) [Kuprat 2021]; 0.3 mM for CoA (at pH 7.5 and 42°C) [Kuprat 2021]; 0.77 mM for ATP (at pH 7.5 and 42°C) [Kuprat 2021]; 2 mM for phosphate (at pH 7.5 and 42°C) [Kuprat 2021]; 2 mM for acetate (at pH 7.5 and 42°C) [Kuprat 2021]
Specific activity in Haloferax volcanii: 0.1 µmol/min/mg (pH 9.0, at 37ºC, oxic conditions, during exponential growth phase on glucose) [Brasen 2001]
Function in Haloferax volcanii: metabolism (key enzyme of acetate overflow from glucose) [Kuprat 2021]
Localisation in Haloferax volcanii: soluble [Brasen 2001]
Source tissue in Haloferax volcanii: cell culture [Brasen 2001]
Subunits in Haloferax volcanii: homodimer (2 * 79000, SDS-PAGE) [Kuprat 2021]; homodimer (2 * 74500, calculated from amino acid sequence) [Kuprat 2021]
Molecular weight in Haloferax volcanii: 140000-150000 Da (gel filtration) [Brasen 2001]; 163000 Da (gel filtration) [Kuprat 2021]
pH optimum in Haloferax volcanii: 7.5 [Kuprat 2021]
Cloning in Haloferax volcanii: expressed in Haloferax volcanii strain H1209 [Kuprat 2021]
Purification in Haloferax volcanii: gel filtration on a Superdex TM200 column [Brasen 2001]; Ni-NTA column chromatography and Superdex 200 gel filtration [Kuprat 2021]
Names used in Haloferax volcanii: ADP-ACS [Brasen 2001]; ADP-forming acetyl-CoA synthetase [Brasen 2001, Kuprat 2021]; ACD [Kuprat 2021]

Protein in Giardia intestinalis: studied in [Sanchez 1996]; Q9Y1N2 (clone 6) [Sanchez 1999]; Q9Y1N2 [Musfeldt 1999]
Natural substrates and products in Giardia intestinalis: ADP + phosphate + acetyl-CoA -> ? [Sanchez 1996]; ADP + phosphate + acetyl-CoA -> ATP + acetate + CoA (enzyme catalyzes acetate formation and ATP generation during fermentation of pyruvate to acetate) [Sanchez 1999, Musfeldt 1999]
Substrates and products in Giardia intestinalis: ADP + phosphate + acetyl-CoA -> ATP + acetate + CoA (reverse reaction not detected) [Sanchez 1996]; ADP + phosphate + butyryl-CoA -> ATP + butyrate + CoA (no activity with n-butyryl-CoA) [Sanchez 1996]; ADP + phosphate + propionyl-CoA -> ATP + propionate + CoA (39% of the activity relative to acetyl-CoA) [Sanchez 1996]; ADP + phosphate + succinyl-CoA -> ATP + succinate + CoA (30% of the activity relative to acetyl-CoA) [Sanchez 1996]; dADP + phosphate + acetyl-CoA -> dATP + acetate + CoA (40% of the activity relative to ADP) [Sanchez 1996]; ADP + phosphate + acetyl-CoA -> ATP + acetate + CoA [Sanchez 1999]; ADP + phosphate + butanoyl-CoA -> ATP + butanoate + CoA (less efficiently than acetyl-CoA) [Sanchez 1999]; ADP + phosphate + acetyl-CoA -> ATP + acetate + CoA (no activity with butanoyl-CoA, propanoyl-CoA and pentanoyl-CoA) [Musfeldt 1999]; ADP + phosphate + butanoyl-CoA -> ATP + butanoate + CoA (23% of the activity relative to acetyl-CoA) [Musfeldt 1999]; ADP + phosphate + propanoyl-CoA -> ATP + propanoate + CoA (45% of the activity relative to acetyl-CoA) [Musfeldt 1999]
Metals and ions in Giardia intestinalis: Ca2+ (can replace Mg2+ in activition, with 15% of the efficiency) [Sanchez 1996]; Mg2+ (required) [Sanchez 1996]; Mg2+ (Km: 0.59) [Sanchez 1996]; Mn2+ (can replace Mg2+ in activation) [Sanchez 1996]; requirement for a divalent cation [Musfeldt 1999]
KM in Giardia intestinalis: 0.02 mM for CoA (acetyl-CoA) [Sanchez 1996]; 0.23 mM for ADP [Sanchez 1996]; 1.09 mM for dADP [Sanchez 1996]; 0.06 mM for acetyl-CoA [Sanchez 1999]; 0.2 mM for ADP [Sanchez 1999]; 1.35 mM for phosphate [Sanchez 1999]; 0.06 mM for acetyl-CoA (pH 7.5, at 30ºC) [Musfeldt 1999]; 0.2 mM for ADP (pH 7.5, at 30ºC) [Musfeldt 1999]; 1.35 mM for phosphate (pH 7.5, at 30ºC) [Musfeldt 1999]
Specific activity in Giardia intestinalis: 178 µmol/min/mg [Sanchez 1996]
Localisation in Giardia intestinalis: soluble [Musfeldt 1999]
Subunits in Giardia intestinalis: monomer [Sanchez 1999, Musfeldt 1999]
Molecular weight in Giardia intestinalis: 78000 Da (estimation from sequence of cDNA) [Sanchez 1999]
pH optimum in Giardia intestinalis: 7.2 [Sanchez 1996]
pI in Giardia intestinalis: 8.2 (estimation from sequence of cDNA) [Sanchez 1999]
Cloning in Giardia intestinalis: expression in Escherichia coli [Sanchez 1999, Musfeldt 1999]
Purification in Giardia intestinalis: ion-exchange chromatography [Musfeldt 1999]

Protein in Chloroflexus aurantiacus: studied in [Schmidt 2013]
Natural substrates and products in Chloroflexus aurantiacus: ADP + phosphate + acetyl-CoA <=> ATP + acetate + CoA [Schmidt 2013]; ATP + acetate + CoA <=> ADP + phosphate + acetyl-CoA [Schmidt 2013]
Substrates and products in Chloroflexus aurantiacus: ATP + 2-methylbutyrate + CoA -> ADP + phosphate + 2-methylbutyryl-CoA (75% activity compared to acetate) [Schmidt 2013]; ATP + acetate + CoA <=> ADP + phosphate + acetyl-CoA (100% activity) [Schmidt 2013]; ATP + butyrate + CoA -> ADP + phosphate + butyryl-CoA (98% activity compared to acetate) [Schmidt 2013]; ATP + imidazole-4-acetate + CoA -> ADP + phosphate + imidazol-4-ylacetyl-CoA (17% activity compared to acetate) [Schmidt 2013]; ATP + isobutyrate + CoA -> ADP + phosphate + isobutyryl-CoA (46% activity compared to acetate) [Schmidt 2013]; ATP + isovalerate + CoA -> ADP + phosphate + isovaleryl-CoA (65% activity compared to acetate) [Schmidt 2013]; ATP + phenylacetate + CoA -> ADP + phosphate + phenylacetyl-CoA (10% activity compared to acetate) [Schmidt 2013]; ATP + propionate + CoA -> ADP + phosphate + propionyl-CoA (100% activity compared to acetate) [Schmidt 2013]; ATP + thioglycolate + CoA -> ADP + phosphate + thioglycolyl-CoA (110% activity compared to acetate) [Schmidt 2013]; 4-hydroxyphenylacetate, indol-3-acetate and succinate are not utilized as substrates [Schmidt 2013]
Cofactors in Chloroflexus aurantiacus: ATP [Schmidt 2013]
Metals and ions in Chloroflexus aurantiacus: Mg2+ (dependent on Mg2+, showing the highest activity at about 5 mM) [Schmidt 2013]
KM in Chloroflexus aurantiacus: 0.024 mM for CoA (in 100 mM HEPES-KOH pH 7.5, 0.1 mM 5,5'-dithiobis(2-nitrobenzoic acid), 5 mM MgCl2, at 55°C) [Schmidt 2013]; 0.037 mM for acetyl-CoA (in 100 mM HEPES-KOH pH 7.5, 0.1 mM 5,5'-dithiobis(2-nitrobenzoic acid), 5 mM MgCl2, at 55°C) [Schmidt 2013]; 0.091 mM for ADP (in 100 mM HEPES-KOH pH 7.5, 0.1 mM 5,5'-dithiobis(2-nitrobenzoic acid), 5 mM MgCl2, at 55°C) [Schmidt 2013]; 0.57 mM for ATP (in 100 mM HEPES-KOH pH 7.5, 0.1 mM 5,5'-dithiobis(2-nitrobenzoic acid), 5 mM MgCl2, at 55°C) [Schmidt 2013]; 0.9 mM for acetate (in 100 mM HEPES-KOH pH 7.5, 0.1 mM 5,5'-dithiobis(2-nitrobenzoic acid), 5 mM MgCl2, at 55°C) [Schmidt 2013]; 1 mM for phosphate (in 100 mM HEPES-KOH pH 7.5, 0.1 mM 5,5'-dithiobis(2-nitrobenzoic acid), 5 mM MgCl2, at 55°C) [Schmidt 2013]
Expression in Chloroflexus aurantiacus: up-regulated (the enzyme is induced 10fold during growth on D-glucose) [Schmidt 2013]
Subunits in Chloroflexus aurantiacus: homotetramer (4 * 75000, native enzyme, SDS-PAGE) [Schmidt 2013]; homotetramer (4 * 77000, recombinant enzyme, SDS-PAGE) [Schmidt 2013]
Molecular weight in Chloroflexus aurantiacus: 75000 Da (4 * 75000, native enzyme, SDS-PAGE) [Schmidt 2013]; 77000 Da (4 * 77000, recombinant enzyme, SDS-PAGE) [Schmidt 2013]; 300000 Da (native enzyme, gel filtration) [Schmidt 2013]; 317000 Da (recombinant enzyme, gel filtration) [Schmidt 2013]
pH optimum in Chloroflexus aurantiacus: 7.5 [Schmidt 2013]
pH range in Chloroflexus aurantiacus: 7.3-7.8 (the pH optimum is at pH 7.5, with remaining activities of about 40% at pH 7.3 and 59% at pH 7.8) [Schmidt 2013]
Temperature optimum in Chloroflexus aurantiacus: 55 °C [Schmidt 2013]
Cloning in Chloroflexus aurantiacus: expressed in Escherichia coli BL21(DE3) cells [Schmidt 2013]
Purification in Chloroflexus aurantiacus: Ni-NTA affinity chromatography, phenyl Sepharose column chromatography, Q-Sepharose column chromatography, and Superdex 200 gel filtration [Schmidt 2013]
Names used in Chloroflexus aurantiacus: ACD [Schmidt 2013]; Acetyl-CoA synthetase (ADP-forming) [Schmidt 2013]; ADP-forming acetyl-CoA synthetase isoenzyme I [Schmidt 2013]

Protein in Thermococcus kodakarensis: TK0944 (Q5JIA8), TK0943 (Q5JIA9) [Awano 2014]
Natural substrates and products in Thermococcus kodakarensis: ATP + acetate + CoA -> ADP + phosphate + acetyl-CoA [Awano 2014]
Substrates and products in Thermococcus kodakarensis: ATP + 2-methylbutyrate + CoA -> ADP + phosphate + 2-methylbutyryl-CoA [Awano 2014]; ATP + 3-methylthiopropionate + CoA -> ADP + phosphate + 3-methylthiopropionyl-CoA [Awano 2014]; ATP + isobutyrate + CoA -> ADP + phosphate + isobutyryl-CoA [Awano 2014]; ATP + isovalerate + CoA -> ADP + phosphate + isovaleryl-CoA [Awano 2014]; ATP + phenylacetate + CoA -> ADP + phosphate + phenylacetyl-CoA [Awano 2014]; ATP + thioglycolate + CoA -> ADP + phosphate + thioglycolyl-CoA [Awano 2014]; almost no activity with formate, 5-aminovalerate, 4-guanidinobutyrate, 2-(imidazol-4-yl)acetate, malonate, and succinate [Awano 2014]
Cofactors in Thermococcus kodakarensis: ATP [Awano 2014]
KM in Thermococcus kodakarensis: 0.0056 mM for CoA (at pH 6.5 and 55°C) [Awano 2014]; 0.0556 mM for ATP (at pH 6.5 and 55°C) [Awano 2014]; 0.132 mM for Isobutyrate (at pH 6.5 and 55°C) [Awano 2014]; 0.322 mM for thioglycolate (at pH 6.5 and 55°C) [Awano 2014]; 0.329 mM for phenylacetate (at pH 6.5 and 55°C) [Awano 2014]; 1.5 mM for acetate (at pH 6.5 and 55°C) [Awano 2014]
kcat in Thermococcus kodakarensis: 26.1 s-1 for thioglycolate (at pH 6.5 and 55°C) [Awano 2014]; 40.6 s-1 for phenylacetate (at pH 6.5 and 55°C) [Awano 2014]; 49.3 s-1 for acetate (at pH 6.5 and 55°C) [Awano 2014]; 50.9 s-1 for Isobutyrate (at pH 6.5 and 55°C) [Awano 2014]; 53.1 s-1 for CoA (at pH 6.5 and 55°C) [Awano 2014]; 53.7 s-1 for ATP (at pH 6.5 and 55°C) [Awano 2014]
kcat/KM in Thermococcus kodakarensis: 32.8 mM-1 s-1 for acetate (at pH 6.5 and 55°C) [Awano 2014]; 81 mM-1 s-1 for thioglycolate (at pH 6.5 and 55°C) [Awano 2014]; 123 mM-1 s-1 for phenylacetate (at pH 6.5 and 55°C) [Awano 2014]; 385 mM-1 s-1 for Isobutyrate (at pH 6.5 and 55°C) [Awano 2014]; 965 mM-1 s-1 for ATP (at pH 6.5 and 55°C) [Awano 2014]; 9490 mM-1 s-1 for CoA (at pH 6.5 and 55°C) [Awano 2014]
Cloning in Thermococcus kodakarensis: expressed in Escherichia coli BL21-CodonPlus(DE3)-RIL cells [Awano 2014]
Purification in Thermococcus kodakarensis: Resource Q column chromatography and Superdex 200 gel filtration [Awano 2014]
Names used in Thermococcus kodakarensis: ACS III (isoform) [Awano 2014]; ADP-forming acyl coenzyme A synthetase [Awano 2014]; ADP-forming acyl-CoA synthetase [Awano 2014]; TK0944/TK0943 protein [Awano 2014]

References:
[Schäfer 1991] Schäfer, T.; Schönheit, P. Pyruvate metabolism of the hyperthermophilic archaebaterium Pyrococcus furiosus. Acetate formation from acetyl-CoA and ATP synthesis are catalyzed by an acetyl-CoA synthetase (ADP forming) (1991), Arch. Microbiol., 155, 366-377.
[Sanchez 1996] Sanchez, L.B.; Muller, M. Purification and characterization of the acetate forming enzyme, acetyl-CoA synthetase (ADP-forming) from the amitochondriate protist, Giardia lamblia (1996), FEBS Lett., 378, 240-244.
[Glasemacher 1997] Glasemacher, J.; Bock, A.K.; Schmid, R.; Schönheit, P. Purification and properties of acetyl-CoA synthetase (ADP-forming), an archaeal enzyme of acetate formation and ATP synthesis, from the hyperthermophile Pyrococcus furiosus (1997), Eur. J. Biochem., 244, 561-567.
[Mai 1996] Mai, X.; Adams, M.W.W. Purification and characterization of two reversible and ADP-dependent acetyl coenzyme A synthetases from the hyperthermophilic archaeon Pyrococcus furiosus (1996), J. Bacteriol., 178, 5897-5903.
[Brasen 2001] Brasen, C.; Schonheit, P. Mechanisms of acetate formation and acetate activation in halophilic archaea (2001), Arch. Microbiol., 175, 360-368.
[Sanchez 1999] Sanchez, L.B.; Morrison, H.G.; Sogin, M.L.; Muller, M. Cloning and sequencing of an acetyl-CoA synthetase (ADP-forming) gene from the amitochondriate protist, Giardia lamblia (1999), Gene, 233, 225-231.
[Musfeldt 1999] Musfeldt, M.; Selig, M.; Schonheit, P. Acetyl coenzyme A synthetase (ADP forming) from the hyperthermophilic Archaeon pyrococcus furiosus: identification, cloning, separate expression of the encoding genes, acdAI and acdBI, in Escherichia coli, and in vitro reconstitution of the active heterotetrameric enzyme from its recombinant subunits (1999), J. Bacteriol., 181, 5885-5888.
[Lehtioe 2005] Lehtioe, L.; Fabrichniy, I.; Hansen, T.; Schoenheit, P.; Goldman, A. Unusual twinning in an acetyl coenzyme A synthetase (ADP-forming) from Pyrococcus furiosus (2005), Acta Crystallogr. Sect. D, D61, 350-354.
[Braesen 2008] Braesen, C.; Schmidt, M.; Groetzinger, J.; Schoenheit, P. Reaction mechanism and structural model of ADP-forming acetyl-CoA synthetase from the hyperthermophilic archaeon Pyrococcus furiosus: evidence for a second active site histidine residue (2008), J. Biol. Chem., 283, 15409-15418.
[Schmidt 2013] Schmidt, M.; Schoenheit, P. Acetate formation in the photoheterotrophic bacterium Chloroflexus aurantiacus involves an archaeal type ADP-forming acetyl-CoA synthetase isoenzyme I (2013), FEMS Microbiol. Lett., 349, 171-179.
[Schäfer 1992] Schäfer, T.; Schönheit, P. Maltose fermentation to acetate, CO2 and H2 in the anaerobic hyperthermophilic archaeon Pyrococcus furiosus evidence for the operation of a novel sugar fermentation pathway (1992), Arch. Microbiol., 158, 188-202 .
[Awano 2014] Awano, T.; Wilming, A.; Tomita, H.; Yokooji, Y.; Fukui, T.; Imanaka, T.; Atomia, H. Characterization of two members among the five ADP-forming acyl coenzyme a (acyl-CoA) synthetases reveals the presence of a 2-(imidazol-4-yl)acetyl-CoA synthetase in Thermococcus kodakarensis (2014), J. Bacteriol., 196, 140-147 .
[Kuprat 2021] Kuprat, T.; Ortjohann, M.; Johnsen, U.; Schoenheit, P. Glucose Metabolism and acetate switch in archaea the enzymes in Haloferax volcanii (2021), J. Bacteriol., 203, e00690-20.